Organism: Homo sapiens

Ligands in cell-cell communication lists:
- Biotin: listed by MEBOCOST; metabolite transporter; PMID 27084392

Receptor: SLC5A6
Protein name: Sodium-dependent multivitamin transporter